Organism: Homo sapiens
Source: DIANA-TarBase

Experimentally supported targets (31):
- AP3M1 (adaptor related protein complex 3 subunit mu 1)
- CD46 (CD46 molecule)
- CELF1 (CUGBP Elav-like family member 1)
- CHI3L2 (chitinase 3 like 2)
- CLN8 (CLN8 transmembrane ER and ERGIC protein)
- CPEB2 (cytoplasmic polyadenylation element binding protein 2)
- CTNNAL1 (catenin alpha like 1)
- CUX1 (cut like homeobox 1)
- EEF2K (eukaryotic elongation factor 2 kinase)
- EIF3K (eukaryotic translation initiation factor 3 subunit K)
- G3BP1 (G3BP stress granule assembly factor 1)
- GARRE1 (granule associated Rac and RHOG effector 1)
- GATAD2A (GATA zinc finger domain containing 2A)
- HSP90B1 (heat shock protein 90 beta family member 1)
- IRF4 (interferon regulatory factor 4)
- KYNU (kynureninase)
- LCOR (ligand dependent nuclear receptor corepressor)
- MCM4 (minichromosome maintenance complex component 4)
- MMADHC (metabolism of cobalamin associated D)
- OSER1 (oxidative stress responsive serine rich 1)
- PALM2AKAP2 (PALM2 and AKAP2 fusion)
- PHC3 (polyhomeotic homolog 3)
- PPTC7 (protein phosphatase targeting COQ7)
- RAD23B (RAD23 nucleotide excision repair protein B)
- RTN4 (reticulon 4)
- SERPINB9 (serpin family B member 9)
- SPRTN (SprT-like N-terminal domain)
- TCIRG1 (T cell immune regulator 1, ATPase H+ transporting V0 subunit a3)
- THEMIS2 (thymocyte selection associated family member 2)
- VIM (vimentin)
- ZNF827 (zinc finger protein 827)

microRNA: hsa-miR-1287-5p
